5-octacosenal (cpd24968) in ModelSEED biochemistry

formula C28H54O, charge 0, mass 406.0; SMILES CCCCCCCCCCCCCCCCCCCCCC/C=C/CCCC=O; InChIKey CTMMTALUGHTGDP-WCWDXBQESA-N

MetaCyc CPD-7913

Formed in:
- NADP + Octacosanol <=> NADPH + 3 H+ + 5-octacosenal (rxn36127, EC 1.1.1.71)
- NAD + Octacosanol <=> NADH + 3 H+ + 5-octacosenal (rxn36128, EC 1.1.1.71)
Consumed in:
- H2O + NADP + 5-octacosenal => NADPH + montanate (rxn36523, EC 1.2.1.5)
- H2O + NAD + 5-octacosenal => NADH + montanate (rxn36524, EC 1.2.1.5)